MNXR196236: 4-methyl-5-nitrocatechol,NADPH:oxygen 5-oxidoreductase (5-hydroxylating, nitrite-forming)

Reaction: nitrite (MNXM107) + 2-hydroxy-5-methylquinone (MNXM1370744) + H(+) (MNXM1) + NADP(+) (MNXM5) + H2O (WATER) = 4-methyl-5-nitrocatechol (MNXM6897) + O2 (MNXM735438) + NADPH (MNXM738702)
Mass and charge balanced.
Compounds:
- nitrite (MNXM107; chebi:16301), NO2, charge -1, SMILES O=N[O-]
- 2-hydroxy-5-methylquinone (MNXM1370744; chebi:88190), C7H5O3, charge -1, SMILES CC1=CC(=O)C([O-])=CC1=O
- H(+) (MNXM1; mnx:PROTON), H, charge 1, SMILES [H+]
- NADP(+) (MNXM5; chebi:58349), C21H25N7O17P3, charge -3, SMILES NC(=O)C1=CC=C[N+]([C@@H]2O[C@H](COP(=O)([O-])OP(=O)([O-])OC[C@H]3O[C@@H](N4C=NC5=C4N=CN=C5N)[C@H](OP(=O)([O-])[O-])[C@@H]3O)[C@@H](O)[C@H]2O)=C1
- H2O (WATER; mnx:WATER), H2O, charge 0, SMILES [H]O[H]
- 4-methyl-5-nitrocatechol (MNXM6897; chebi:81666), C7H7NO4, charge 0, SMILES CC1=C([N+](=O)[O-])C=C(O)C(O)=C1
- O2 (MNXM735438; chebi:15379), O2, charge 0, SMILES O=O
- NADPH (MNXM738702; chebi:57783), C21H26N7O17P3, charge -4, SMILES NC(=O)C1=CN([C@@H]2O[C@H](COP(=O)([O-])OP(=O)([O-])OC[C@H]3O[C@@H](N4C=NC5=C4N=CN=C5N)[C@H](OP(=O)([O-])[O-])[C@@H]3O)[C@@H](O)[C@H]2O)C=CC1
EC numbers: 1.14.13.210 (4-methyl-5-nitrocatechol 5-monooxygenase)

The same reaction in each source database:
- KEGG R09234 (4-methyl-5-nitrocatechol,NADPH:oxygen 5-oxidoreductase (5-hydroxylating, nitrite-forming)): 4-Methyl-5-nitrocatechol + NADPH + Oxygen + H+ <=> 2-Hydroxy-5-methylquinone + NADP+ + Nitrite + H2O
- Rhea 48012: 4-methyl-5-nitrocatechol + NADPH + O2 = 2-hydroxy-5-methylquinone + nitrite + NADP(+) + H2O + H(+)
